Ortholog: periplakin
KEGG ortholog K10386
Symbol: PPL

Pathways:
Cornified envelope formation (map04382)

Functional classification:
KEGG Orthology (KO) > Brite Hierarchies > Protein families: signaling and cellular processes > Cytoskeleton proteins
Cytoskeleton proteins > Eukaryotic cytoskeleton proteins > Intermediate filaments > Intermediate filament-binding proteins

Genes in model organisms:
Homo sapiens (human): PPL
Mus musculus (house mouse): Ppl
Rattus norvegicus (rat): Ppl
Danio rerio (zebrafish): ppl

References:
Ruhrberg C et al. Periplakin, a novel component of cornified envelopes and desmosomes that belongs to the plakin family and forms complexes with envoplakin. J Cell Biol 139:1835-49 (1997) PMID:9412476
